cyanidin dimalonylglucoside biosynthesis

Source: MetaCyc pathway diagram

Identifier: PWY-7452

Processes:
1. malonyl-CoA + cyanidin-3-O-β-D-glucoside => cyanidin 3-O-(6"-O-malonyl)-β-glucoside + coenzyme A
   catalysed by: anthocyanidin 3-O-glucoside 6"-O-malonyltransferase (inhibited by copper chloride, mercuric chloride, N-ethylmaleimide); anthocyanidin 3-O-glucoside-3",6"-O-dimalonyltransferase; anthocyanidin 3-O-glucoside 6"-O-malonyltransferase
2. malonyl-CoA + cyanidin 3-O-(6"-O-malonyl)-β-glucoside => cyanidin 3-O-(3'',6''-O-dimalonyl-β-glucopyranoside) + coenzyme A
   catalysed by: anthocyanidin 3-O-glucoside-3",6"-O-dimalonyltransferase
